A compound

[Properties]
Formula: C18H16N2O8
Exact mass: 388.0907
Mol weight: 388.33

[Reactions]
2-Carboxy-2,3-dihydro-5,6-dihydroxyindole + Betalamic acid <=> this compound + H2O (R08821)
this compound + UDP-glucose <=> Betanin + UDP (R08822, EC 2.4.1.-)
Dopaxanthin quinone <=> this compound (R08829)
this compound + UDP-glucose <=> Gomphrenin-I + UDP (R08830, EC 2.4.1.-)

[Pathways]
Betalain biosynthesis (map00965)
Metabolic pathways (map01100)
Biosynthesis of secondary metabolites (map01110)

[Modules]
Betacyanin biosynthesis, L-tyrosine => amaranthin (M00961)

[Classification]
Phytochemical compounds > Amino acid related compounds > Betalains > Betacyanins

Name of this compound: Betanidin
KEGG compound C08539
Also called: (2S)-4-[2-[(2S)-2-Carboxy-2,3-dihydro-5,6-dihydroxy-1H-indol-1-yl]ethenyl]-2,3-dihydro-2,6-pyridinedicarboxylic acid

[Comment]
including tautomers

[Cross-references]
CAS: 2181-76-2
PubChem: 10732
ChEBI: 3079
KNApSAcK: C00001583
NIKKAJI: J325.712F
